# Eph receptor B6
KEGG ortholog K05114
Symbol: EPHB6
EC: 2.7.10.1

[Pathways]
Axon guidance (map04360)

[Functional classification]
KEGG Orthology (KO) > Brite Hierarchies > Protein families: metabolism > Protein kinases
Enzymes > 2. Transferases > 2.7  Transferring phosphorus-containing groups > 2.7.10  Protein-tyrosine kinases > 2.7.10.1  receptor protein-tyrosine kinase
Protein kinases > Receptor tyrosine kinases (RTK) > EPH family [OT]

[Genes in model organisms]
Homo sapiens (human): EPHB6
Mus musculus (house mouse): Ephb6
Rattus norvegicus (rat): Ephb6
Danio rerio (zebrafish): ephb6

[Cross-references]
GO: 0005003

[References]
Matsuoka H et al. Expression of a kinase-defective Eph-like receptor in the normal human brain. Biochem Biophys Res Commun 235:487-92 (1997) PMID:9207182
Pitulescu ME and Adams RH. Eph/ephrin molecules--a hub for signaling and endocytosis. Genes Dev 24:2480-92 (2010) PMID:21078817
